Pentose phosphate pathway in Haemophilus influenzae (strain PittEE)

Class: Carbohydrate degradation

Sub-pathway: D-ribose 5-phosphate from D-ribulose 5-phosphate (non-oxidative stage)
Step 1 of 1: Ribose-5-phosphate isomerase A, gene rpiA (CGSHiEE_00670), UniProt A5UA25, EC 5.3.1.6
  aldehydo-D-ribose 5-phosphate = D-ribulose 5-phosphate [RHEA:14657]
  Evidence for the pathway: by sequence model

Sub-pathway: D-glyceraldehyde 3-phosphate and beta-D-fructose 6-phosphate from D-ribose 5-phosphate and D-xylulose 5-phosphate (non-oxidative stage)
Step 2 of 3: Transaldolase, gene tal (CGSHiEE_06420), UniProt A5UCY0, EC 2.2.1.2
  D-sedoheptulose 7-phosphate + D-glyceraldehyde 3-phosphate = D-erythrose 4-phosphate + beta-D-fructose 6-phosphate [RHEA:17053]
  Location: Cytoplasm
  Function: Transaldolase involved in the non-oxidative phase in the pentose phosphate pathway. Catalyzes the reversible conversion of sedoheptulose-7-phosphate and D-glyceraldehyde 3-phosphate into erythrose-4-phosphate and beta-D-fructose 6-phosphate. Transaldolase is important for the balance of metabolites in the pentose-phosphate pathway.
  Evidence for the pathway: by sequence model
